Possible Homo sapiens genes, matched automatically to the figure's text: FGF10, LNX1, CSMD1, NUMB, LNX2, NUMBL, CAMK2D, CAMK1, ZFHX3, CAMK4, HDAC4

Caption: Edges are displayed with labels that describe the nature of the relationship between the nodes. The lines between genes represent known interactions, with solid lines representing direct interactions and dashed lines representing indirect interactions. Nodes are displayed using various shapes that represent the functional class of the gene product (see legend). Blue highlighting indicates GWAS associated genes and non-highlighted genes are those identified by IPA. Genes which showed differential transcript levels in acute versus convalescent KD are colored red if the level was significantly higher during acute KD, green if the level was significantly lower and yellow if there was no significant change, with color intensity related to fold change. Genes not colored were not measured.
Paper: A Genome-Wide Association Study Identifies Novel and Functionally Related Susceptibility Loci for Kawasaki Disease. David Burgner, et al. PLoS Genet. 2009 Jan;5(1):e1000319. PMC2607021, Figure 4
Pathway figure: Genome-Wide Association Study Identifies Novel and Functionally Related Susceptibility Loci for Kawasaki Disease
